adrenaline
Type: small molecule
Organism: Homo sapiens
Identifier: CHEBI:33568

Targets:
adrenaline (small molecule) up-regulates the activity of ADRB1 by chemical activation. PMID 20590599
adrenaline (small molecule) up-regulates the activity of ADRB2 by chemical activation. PMID 20590599
adrenaline (small molecule) up-regulates the activity of ADRB3 by chemical activation. PMID 20590599